# Adenylate cyclase type 10 (ADCY10, UniProt Q96PN6)

Organism: Homo sapiens
Cofactors: 2 Magnesium
EC: 4.6.1.1

## Function
Soluble adenylyl cyclase that has a critical role in mammalian spermatogenesis. Produces the cAMP which mediates in part the cAMP-responsive nuclear factors indispensable for maturation of sperm in the epididymis. Induces capacitation, the maturational process that sperm undergo prior to fertilization. May be the bicarbonate sensor. Involved in ciliary beat regulation.